Target: tyrosine kinase 2
Class: enzyme
Family: Janus kinase (JakA) family
Genes: human TYK2; mouse Tyk2; rat Tyk2

Ligands:
Approved drug: deucravacitinib (allosteric modulator, inhibition, selective; pKi 10.7; human; PMID 31318208)
Approved drug: deucravacitinib (allosteric modulator, inhibition, selective; pIC50 9.7; human; PMID 31318208)
Approved drug: baricitinib (inhibitor, inhibition; pIC50 7.2; human; PMID 24417533)
Approved drug: bezacitinib (inhibitor, inhibition; pIC50 8.1; human)
Approved drug: brepocitinib (inhibitor, inhibition; pIC50 7.6; human; PMID 30113844)
Approved drug: delgocitinib (inhibitor, inhibition; pKi 7.8; human; PMID 25387665)
Approved drug: delgocitinib (inhibitor, inhibition, non-selective; pIC50 7.2; human; PMID 32511913)
Approved drug: fedratinib (inhibitor, inhibition; pIC50 6.8; human; PMID 21106455)
Approved drug: filgotinib (inhibitor, inhibition; pIC50 5.6; human; PMID 24417533)
Approved drug: filgotinib (inhibitor, inhibition; pIC50 6.9; human; PMID 24006460)
Approved drug: golidocitinib (inhibitor, inhibition; pIC50 5.6; human; PMID 32297743)
Approved drug: momelotinib (inhibitor, inhibition; pIC50 7.7; human; PMID 28188131)
Approved drug: peficitinib (inhibitor, inhibition; pIC50 8.3; human; PMID 28117214)
Approved drug: ruxolitinib (inhibitor, inhibition; pIC50 7.5; human; PMID 24417533)
Approved drug: ruxolitinib (inhibitor, inhibition; pIC50 9.3; human; PMID 23061660)
Approved drug: tofacitinib (inhibitor, inhibition; pIC50 6.3; human; PMID 24417533)
Approved drug: upadacitinib (inhibitor, inhibition; pIC50 5.3; human)
TYK2 inhibitor 18 [WO2023227946] (allosteric modulator, inhibition, selective; pIC50 7.5; human)
durocitinib (allosteric modulator, inhibition; pIC50 7.5; human)
fadeucravacitinib (allosteric modulator, inhibition; pIC50 8.2; human)
voderdeucitinib (allosteric modulator, inhibition, selective; human)
BMS-911543 (inhibitor, inhibition; pIC50 7.2; human; PMID 22015772)
BMS-986202 (inhibitor, inhibition; pIC50 9.7; human; PMID 33370104)
BMS-986202 (inhibitor, inhibition; pKi 10.7; human; PMID 33370104)
CEE321 (inhibitor, inhibition, family selective; pIC50 7.3; human; PMID 36657024)
GDC-0214 (inhibitor, inhibition; pKi 8.5; human; PMID 30463918)
JAK inhibitor 17b (inhibitor, inhibition; pIC50 7.4; human; PMID 30460842)
JAK inhibitor 20a (inhibitor, inhibition; pIC50 7.1; human; PMID 30460842)
JAK inhibitor I (inhibitor, inhibition; pIC50 9.0; human; PMID 18077363)
JAK3 inhibitor 32 (inhibitor, inhibition; pIC50 5.0; human; PMID 30423248)
JAK3 inhibitor 34 (inhibitor, inhibition; pIC50 5.0; human; PMID 30423248)
LASW1393 (inhibitor, inhibition; pIC50 6.9; human; PMID 31609613)
PF-06263276 (inhibitor, inhibition, family selective; pIC50 7.5; human; PMID 27983835)
PF-956980 (inhibitor, inhibition, non-selective; pIC50 6.9; human; PMID 32352776)
SAR-20347 (inhibitor, inhibition, selective; pIC50 7.9; human; PMID 25156366)
SAR-20347 (inhibitor, inhibition, selective; pIC50 9.2; human; PMID 25156366)
SDC-1801 (inhibitor, inhibition; pIC50 8.7; human)
TYK2 inhibitor 14l (inhibitor, inhibition, selective; pIC50 8.1; human; PMID 33593051)
cadefrecitinib (inhibitor, inhibition; pIC50 8.6; human; PMID 38805213)
cenacitinib (inhibitor, inhibition; pIC50 6.0; human)
cerdulatinib (inhibitor, inhibition, non-selective; pIC50 9.3; human; PMID 25253883)
compound 13 [PMID: 34333981] (inhibitor, inhibition; pIC50 7.3; human; PMID 34333981)
compound 13ac [PMID: 33256400] (inhibitor, inhibition; pIC50 7.1; human; PMID 33256400)
compound 25ap [PMID: 37796543] (inhibitor, inhibition; pIC50 7.0; human; PMID 37796543)
compound 29 [Moslin et al., 2017] (inhibitor, inhibition; pIC50 8.4; human; PMID 30108788)
compound 30 [PMID: 37057760] (inhibitor, inhibition; pIC50 6.1; human; PMID 37057760)
compound 6 [PMID: 34333981] (inhibitor, inhibition; pIC50 7.2; human; PMID 34333981)
embricitinib (inhibitor, inhibition; pIC50 8.8; human)
ilginatinib (inhibitor, inhibition; pIC50 7.7; human; PMID 22829185)
izencitinib (inhibitor, inhibition; pKi 9.0-10.0; human)
lorpucitinib (inhibitor, inhibition; pIC50 8.1; human)
nezulcitinib (inhibitor, inhibition, non-selective; pKi 8.6; human)
nomelcitinib (inhibitor, inhibition; pIC50 8.6; human)
oclacitinib (inhibitor, inhibition, non-selective; pIC50 7.1; human)
ropsacitinib (inhibitor, inhibition; pIC50 7.8; human; PMID 32787094)
soficitinib (inhibitor, inhibition; pIC50 9.3; human)
solcitinib (inhibitor, inhibition; pIC50 6.7; human)
vexicitinib (inhibitor, inhibition; pIC50 9.1; human)
zasocitinib (inhibitor, inhibition, selective; pIC50 7.0; human)
zemprocitinib (inhibitor, inhibition; pIC50 6.9; human)
zotiraciclib (inhibitor, inhibition; pIC50 7.8; human; PMID 21860433)
SJ988497 (binding; pKd 9.3; human; PMID 34110416)
TYD-68 (binding; human; PROTAC; PMID 40116635)